microRNA: hsa-miR-153-5p
Species: Mus musculus
Database: miRTarBase
Content: experimentally tested microRNA to target interactions; genes are those of the organism named

Weak evidence from HITS-CLIP聽, PMID 24038734 (1):
Thbs1
